AT5G38460, ALG6, ALG8 glycosyltransferase family protein (Arabidopsis thaliana)
============================================================

Lipid-related gene in the LIPID MAPS Proteome Database (LMP010975). Gene ID 833834. UniProt Q9FF17.

Synonyms: MXI10.19; MXI10_19
EC Number: 2.4.1.267
KEGG pathways: Metabolic pathways; N-Glycan biosynthesis
GO function: transferase activity, transferring hexosyl groups (IEA)
GO process: protein glycosylation (IEA)
GO component: endoplasmic reticulum membrane (IEA); integral component of membrane (IEA)
Domains: Glycosyl transferase, ALG6/ALG8